Reaction: CMP + N-acetyl-alpha-neuraminyl-(2->6)-beta-D-galactosyl-(1->4)-N-acetyl-beta-D-glucosamine = CMP-N-acetylneuraminate + N-Acetyllactosamine
Not balanced or not checked.

The same reaction in each source database:
- KEGG: N-Acetyllactosamine + CMP-N-acetylneuraminate <=> 6'-Sialyllactosamine + CMP

Names: CMP-N-acetylneuraminate:beta-D-galactosyl-1,4-N-acetyl-beta-D-glucosamine alpha-2,6-N-acetylneuraminyltransferase; beta-galactoside alpha-(2,6)-sialyltransferase
EC numbers: 2.4.3.1 (beta-galactoside alpha-(2,6)-sialyltransferase)
Source identifiers: KEGG R06188
MetaNetX MNXR148796
